Oxidation: reactions of human microbiome metabolites

Source: MiMeDB, the Microbial Metabolites Database

Reactions (main precursor => main product)
L-Aspartic acid => Oxalacetic acid; enzyme: L-aspartate oxidase; found in 1 microbe, among them Escherichia coli; source PathBank
Glycolic acid => Glyoxylic acid; enzyme: Glycolate oxidase subunit GlcD; found in 1 microbe, among them Escherichia coli; source PathBank
L-Aspartic acid => Hydrogen peroxide; enzyme: L-aspartate oxidase; found in 1 microbe, among them Escherichia coli; source PathBank
Pyridoxine 5'-phosphate => Hydrogen peroxide; enzyme: Pyridoxine/pyridoxamine 5'-phosphate oxidase; found in 1 microbe, among them Escherichia coli; source PathBank
Pyridoxamine 5'-phosphate => Hydrogen peroxide; enzyme: Pyridoxine/pyridoxamine 5'-phosphate oxidase; found in 1 microbe, among them Escherichia coli; source PathBank
L-Phenylalanine => 2-Phenylacetamide; enzyme: Catalase-peroxidase; found in 1 microbe, among them Escherichia coli; source PathBank
Coproporphyrinogen III => Protoporphyrinogen IX; enzyme: Oxygen-dependent coproporphyrinogen-III oxidase; found in 1 microbe, among them Escherichia coli; source PathBank
S-Adenosylmethionine => L-Methionine; enzyme: Oxygen-independent coproporphyrinogen III oxidase; found in 1 microbe, among them Escherichia coli; source PathBank
2,3-dihydroxybenzoic acid => 2-Carboxymuconate; enzyme: Blue copper oxidase CueO; found in 1 microbe, among them Escherichia coli; source PathBank
Phenylethylamine => Hydrogen peroxide; enzyme: Primary amine oxidase; found in 1 microbe, among them Escherichia coli; source PathBank
Phenylacetyl-CoA => 2-(1,2-Epoxy-1,2-dihydrophenyl)acetyl-CoA; enzyme: 1,2-phenylacetyl-CoA epoxidase, subunit A; found in 1 microbe, among them Escherichia coli; source PathBank
Hydrogen peroxide => Water; enzyme: Catalase-peroxidase; found in 2 microbes, among them Escherichia coli; source PathBank
Hydrogen Ion => Water; enzyme: Cytochrome bd-I ubiquinol oxidase subunit 1; found in 1 microbe, among them Escherichia coli; source PathBank
Aminoacetone => Hydrogen peroxide; enzyme: Primary amine oxidase; found in 1 microbe, among them Escherichia coli; source PathBank
Spermine => Spermidine; enzyme: Polyamine oxidase FMS1; found in 1 microbe; source PathBank
Protoporphyrinogen IX => Hydrogen peroxide; enzyme: Protoporphyrinogen oxidase; found in 1 microbe; source PathBank
squalene => (S)-2,3-epoxysqualene; enzyme: Squalene epoxidase ERG1; found in 1 microbe; source PathBank
14-demethyllanosterol => 4α-hydroxymethyl-4β-methyl-5α-cholesta-8,24-dien-3β-ol; enzyme: C-4 methylsterol oxidase ERG25; found in 1 microbe
4α-hydroxymethyl-4β-methyl-5α-cholesta-8,24-dien-3β-ol => 4α-formyl-4β-methyl-5α-cholesta-8,24-dien-3β-ol; enzyme: C-4 methylsterol oxidase ERG25; found in 1 microbe; source PathBank
4α-formyl-4β-methyl-5α-cholesta-8,24-dien-3β-ol => 4β-methyl-4α-carboxy-cholesta-8,24-dien-3β-ol; enzyme: C-4 methylsterol oxidase ERG25; found in 1 microbe; source PathBank
4alpha-methylzymosterol => 4α-hydroxymethyl-5α-cholesta-8,24-dien-3β-ol; enzyme: C-4 methylsterol oxidase ERG25; found in 1 microbe; source PathBank
4α-hydroxymethyl-5α-cholesta-8,24-dien-3β-ol => 4α-formyl-5α-cholesta-8,24-dien-3β-ol; enzyme: C-4 methylsterol oxidase ERG25; found in 1 microbe
4α-formyl-5α-cholesta-8,24-dien-3β-ol => 4α-carboxy-5α-cholesta-8,24-dien-3β-ol; enzyme: C-4 methylsterol oxidase ERG25; found in 1 microbe; source PathBank
Hydrogen Ion => NAD; enzyme: NADH oxidase; found in 1 microbe, among them Thermoanaerobacter brockii; source RHEA
D-Glucose => Gluconolactone; enzyme: Carbohydrate oxidase; found in 4 microbes, among them Microdochium nivale, Aspergillus niger; source RHEA
Water => Hydrogen peroxide; enzyme: Putative L-amino-acid oxidase YobN; found in 4 microbes, among them Bacillus subtilis, Rhodococcus opacus, Neurospora crassa; source RHEA
Water => Hydrogen peroxide; enzyme: Phenylethylamine oxidase; found in 10 microbes, among them Arthrobacter globiformis, Escherichia coli, Klebsiella aerogenes, Klebsiella michiganensis, Schizosaccharomyces pombe, Ogataea angusta; source RHEA
Oxygen => Hydrogen peroxide; enzyme: Mitochondrial FAD-linked sulfhydryl oxidase erv1; found in 18 microbes, among them Schizosaccharomyces pombe, Saccharomyces cerevisiae, Autographa californica multiple nucleopolyhedrovirus; source RHEA
Oxygen => Hydrogen peroxide; enzyme: Mitochondrial FAD-linked sulfhydryl oxidase ERV1; found in 1 microbe, among them Saccharomyces cerevisiae; source RHEA
Glutathione => Glutathione disulfide; enzyme: Probable phospholipid hydroperoxide glutathione peroxidase; found in 1 microbe, among them Encephalitozoon cuniculi; source RHEA
Oxygen => Hydrogen peroxide; enzyme: Alcohol oxidase 2; found in 6 microbes, among them Komagataella phaffii, Ogataea angusta, Candida boidinii; source RHEA
Water => Hydrogen peroxide; enzyme: Nitroalkane oxidase; found in 2 microbes, among them Podospora anserina, Fusarium oxysporum; source RHEA
Oxygen => Hydrogen peroxide; enzyme: Alditol oxidase; found in 2 microbes, among them Streptomyces coelicolor; source RHEA
Water => Hydrogen peroxide; enzyme: Monoamine oxidase N; found in 1 microbe, among them Aspergillus niger; source RHEA
Oxygen => Hydrogen peroxide; enzyme: Acyl-coenzyme A oxidase 1; found in 14 microbes, among them Yarrowia lipolytica, Candida maltosa, Candida tropicalis, Saccharomyces cerevisiae, Debaryomyces hansenii, Kluyveromyces lactis, Candida glabrata, Eremothecium gossypii, Komagataella pastoris; source RHEA
di-mu-Sulfido-diiron(1+) => Epothilone A; enzyme: Epothilone C/D epoxidase; found in 1 microbe; source RHEA
Epothilone D => Epothilone B; enzyme: Epothilone C/D epoxidase; found in 1 microbe; source RHEA
Protoporphyrinogen IX => Protoporphyrin IX; enzyme: Protoporphyrinogen IX oxidase; found in 5 microbes, among them Helicobacter pylori, Synechocystis sp. PCC 6803, Rhodobacter sphaeroides, Rickettsia prowazekii; source RHEA
L-Cysteine => L-Cystine; enzyme: Peroxiredoxin; found in 127 microbes, among them Hyperthermus butylicus, Staphylothermus marinus, Methanococcus maripaludis, Methanococcus vannielii, Ignicoccus hospitalis, Methanothermobacter thermautotrophicus, Archaeoglobus fulgidus, Sulfuracidifex metallicus, Pyrococcus horikoshii, Sulfolobus solfataricus, Methanothermobacter marburgensis, Methanocaldococcus jannaschii, Thermococcus kodakarensis, Picrophilus torridus, Nanoarchaeum equitans, Methanosarcina mazei, Pyrococcus furiosus, Sulfolobus tokodaii, Thermoplasma volcanium, Thermoplasma acidophilum, Pyrococcus abyssi, Aeropyrum pernix, Vibrio cholerae, Thermotoga petrophila, Helicobacter pylori, Aquifex aeolicus, Escherichia coli, Streptococcus pneumoniae, Shigella flexneri, Shigella dysenteriae, Streptococcus parasanguinis, Streptococcus sanguinis, Streptococcus gordonii, Haemophilus influenzae, Pseudomonas aeruginosa, Pasteurella multocida, Mycobacterium bovis, Staphylococcus aureus, Bacillus subtilis, Clostridium pasteurianum, Mycobacterium tuberculosis, Staphylococcus saprophyticus, Staphylococcus haemolyticus, Synechocystis sp. PCC 6803, Staphylococcus epidermidis, Listeria monocytogenes, Leptospira interrogans serovar Copenhageni str. Fiocruz L1-130, Treponema denticola, burnetii, Streptococcus mutans, Streptococcus agalactiae, Oceanobacillus iheyensis, Leptospira interrogans serovar Lai str. 56601, Corynebacterium efficiens, Chlorobium tepidum, Corynebacterium glutamicum, Xanthomonas campestris, Thermoanaerobacter tengcongensis, Ralstonia solanacearum, Salmonella enterica, Yersinia pestis, Listeria innocua, acetobutylicum, Bacillus halodurans, Peptoclostridium acidaminophilum, Campylobacter jejuni, Thermotoga maritima, Buchnera aphidicola, Aspergillus fumigatus, Schizosaccharomyces pombe, Candida albicans, Candida boidinii, Saccharomyces cerevisiae, Aspergillus nidulans, Encephalitozoon cuniculi, Penicillium citrinum; source RHEA
Oxygen => Hydrogen peroxide; enzyme: Amino acid oxidase fsqB; found in 1 microbe, among them Aspergillus fumigatus; source RHEA
Chermesin D => asnovolin I; enzyme: Chermesin D/asnovolin J monooxidase nvfH; found in 1 microbe, among them Aspergillus novofumigatus; source RHEA
asnovolin J => Asnovolin A; enzyme: Chermesin D/asnovolin J monooxidase nvfH; found in 1 microbe, among them Aspergillus novofumigatus; source RHEA